# Virion - Bacteriophages T4 and T7
KEGG reference pathway map03259
Class: Genetic Information Processing > Information processing in viruses

[Orthologs on the map]
- Straboviridae DNA ligase (gp30, K18951) [EC 6.5.1.1]
- Straboviridae recombination endonuclease VII (gp49, K18960)
- Straboviridae RNA ligase 1 (rnlA, K18961) [EC 6.5.1.3]
- Straboviridae major head protein (gp23, K21079)
- Autographiviridae peptidoglycan hydrolase (gp16, K21508) [EC 4.2.2.-]
- Straboviridae terminase, large subunit (gp17, K21523) [EC 3.1.-.-]
- Straboviridae terminase, small subunit (gp16, K21524)
- Straboviridae baseplate wedge protein (gp25, K21530)
- Straboviridae tail sheath protein (gp18, K21531)
- Straboviridae pre-baseplate central spike protein Gp5 (gp5, K26029) [EC 3.2.1.17]
- Straboviridae NAD(+)--arginine ADP-ribosyltransferase (alt, K26033) [EC 2.4.2.31]
- Straboviridae/Kyanoviridae head completion nuclease (gp4, K26046) [EC 3.1.-.-]
- Straboviridae capsid vertex protein (gp24, K26754)
- Straboviridae small outer capsid protein (soc, K26755)
- Straboviridae highly immunogenic outer capsid protein (hoc, K26756)
- Straboviridae internal protein I (ipi1, K26757)
- Straboviridae internal protein II (ipi2, K26758)
- Straboviridae internal protein III (ipi3, K26759)
- Straboviridae inhibitor of prohead protease Gp21, minor capsid protein (inh, K26760)
- Straboviridae prohead core protein protease (gp21, K26761) [EC 3.4.-.-]
- Straboviridae capsid assembly scaffolding protein (gp22, K26762)
- Straboviridae prehead core component PIP (gp67, K26763)
- Straboviridae prohead assembly protein Gp68 (gp68, K26764)
- Straboviridae portal protein (gp20, K26765)
- Straboviridae neck protein Gp13 (gp13, K26766)
- Straboviridae neck protein Gp14 (gp14, K26767)
- Straboviridae terminal DNA protecting protein (gp2, K26768)
- Straboviridae tail completion protein Gp15 (gp15, K26771)
- Tequatrovirus tail tube terminator protein (gp3, K26772)
- Straboviridae fibritin (wac, K26773)
- Straboviridae tail tube protein Gp19 (gp19, K26774)
- Straboviridae long-tail fiber proximal subunit (gp34, K26775)
- Straboviridae long-tail fiber protein Gp35 (gp35, K26776)
- Straboviridae long-tail fiber protein Gp36 (gp36, K26777)
- Straboviridae long-tail fiber protein Gp37 (gp37, K26778)
- Straboviridae baseplate protein Gp9 (gp9, K26779)
- Straboviridae baseplate wedge protein Gp10 (gp10, K26780)
- Straboviridae baseplate wedge protein Gp11 (gp11, K26781)
- Straboviridae short tail fiber protein Gp12 (gp12, K26782)
- Straboviridae baseplate wedge protein Gp6 (gp6, K26783)
- Straboviridae baseplate wedge protein Gp7 (gp7, K26784)
- Straboviridae baseplate wedge protein Gp8 (gp8, K26785)
- Straboviridae baseplate wedge protein Gp53 (gp53, K26786)
- Straboviridae baseplate hub protein Gp27 (gp27, K26788)
- Straboviridae baseplate puncturing device Gp5.4 (gp5.4, K26789)
- Straboviridae baseplate hub assembly protein Gp26 (gp26, K26790)
- Straboviridae baseplate hub assembly protein Gp28 (gp28, K26791)
- Straboviridae tape measure protein (gp29, K26792)
- Straboviridae baseplate hub assembly protein Gp51 (gp51, K26793)
- Straboviridae baseplate tail-tube junction protein Gp48 (gp48, K26794)
- Straboviridae baseplate tail-tube junction protein Gp54 (gp54, K26795)
- Straboviridae capsid assembly protein Gp31 (gp31, K26803)
- Straboviridae head formation protein (gp40, K26804)
- Straboviridae tail fiber assembly protein (gp38, K26805)
- Straboviridae tail fiber assembly helper protein (gp57, K26806)
- Autographiviridae major head protein (gp10, K26940)
- Autographiviridae internal virion protein Gp15 (gp15, K26941)
- Autographiviridae internal virion protein Gp14 (gp14, K26942)
- Autographiviridae portal protein (gp8, K26943)
- Autographiviridae tail tubular protein Gp11 (gp11, K26944)
- Autographiviridae tail tubular protein Gp12 (gp12, K26945)
- Autographiviridae tail fiber protein (gp17, K26946)
- Autographiviridae capsid assembly scaffolding protein (gp9, K26947)
- Autographiviridae probable scaffold protein Gp13 (gp13, K26948)
- Autographiviridae protein 6.7 (gp6.7, K26949)
- Autographiviridae protein 7.3 (gp7.3, K26950)
- Autographiviridae terminase large subunit (gp19, K26951) [EC 3.6.4.-, 3.1.21.-]
- Autographiviridae terminase small subunit (gp18, K26952)

[Cross-references]
- PDB: 5VF3 3JA7 6UZC 3J2M 1AA0 5W5F 4UXG 2XGF 1PDP 2FL8 5HX2 1PDJ 1K28 5IV5 3J7X 2XVR 6YT5 7K5C 7EY6 7EY9 7BOY 4A0T 4BIL

[References]
- Miller ES et al. Bacteriophage T4 genome. Microbiol Mol Biol Rev 67:86-156, table of contents (2003) doi:10.1128/mmbr.67.1.86-156.2003
- Yap ML and Rossmann MG. Structure and function of bacteriophage T4. Future Microbiol 9:1319-27 (2014) doi:10.2217/fmb.14.91
- Leiman PG et al. Morphogenesis of the T4 tail and tail fibers. Virol J 7:355 (2010) doi:10.1186/1743-422X-7-355
- Yap ML et al. Role of bacteriophage T4 baseplate in regulating assembly and infection. Proc Natl Acad Sci U S A 113:2654-9 (2016) doi:10.1073/pnas.1601654113
- Chen Z et al. Cryo-EM structure of the bacteriophage T4 isometric head at 3.3-A resolution and its relevance to the assembly of icosahedral viruses. Proc Natl Acad Sci U S A 114:E8184-E8193 (2017) doi:10.1073/pnas.1708483114
- Sun L et al. Cryo-EM structure of the bacteriophage T4 portal protein assembly at near-atomic resolution. Nat Commun 6:7548 (2015) doi:10.1038/ncomms8548
- Rao VB et al. Bacteriophage T4 Head: Structure, Assembly, and Genome Packaging. Viruses 15:527 (2023) doi:10.3390/v15020527
- Fang Q et al. Structural morphing in a symmetry-mismatched viral vertex. Nat Commun 11:1713 (2020) doi:10.1038/s41467-020-15575-4
- Sun S et al. Structure and function of the small terminase component of the DNA packaging machine in T4-like bacteriophages. Proc Natl Acad Sci U S A 109:817-22 (2012) doi:10.1073/pnas.1110224109
- Fokine A et al. The molecular architecture of the bacteriophage T4 neck. J Mol Biol 425:1731-44 (2013) doi:10.1016/j.jmb.2013.02.012
- Taylor NM et al. Structure of the T4 baseplate and its function in triggering sheath contraction. Nature 533:346-52 (2016) doi:10.1038/nature17971
- Guo F et al. Capsid expansion mechanism of bacteriophage T7 revealed by multistate atomic models derived from cryo-EM reconstructions. Proc Natl Acad Sci U S A 111:E4606-14 (2014) doi:10.1073/pnas.1407020111
- Ionel A et al. Molecular rearrangements involved in the capsid shell maturation of bacteriophage T7. J Biol Chem 286:234-42 (2011) doi:10.1074/jbc.M110.187211
- Perez-Ruiz M et al. Assisted assembly of bacteriophage T7 core components for genome translocation across the bacterial envelope. Proc Natl Acad Sci U S A 118:2026719118 (2021) doi:10.1073/pnas.2026719118
- Chen W et al. Structural changes in bacteriophage T7 upon receptor-induced genome ejection. Proc Natl Acad Sci U S A 118:2102003118 (2021) doi:10.1073/pnas.2102003118
- Cuervo A et al. Structures of T7 bacteriophage portal and tail suggest a viral DNA retention and ejection mechanism. Nat Commun 10:3746 (2019) doi:10.1038/s41467-019-11705-9
- Chen W et al. Structural changes of a bacteriophage upon DNA packaging and maturation. Protein Cell 11:374-379 (2020) doi:10.1007/s13238-020-00715-9
- Garcia-Doval C and van Raaij MJ. Structure of the receptor-binding carboxy-terminal domain of bacteriophage T7 tail fibers. Proc Natl Acad Sci U S A 109:9390-5 (2012) doi:10.1073/pnas.1119719109
- Kemp P et al. Changes in bacteriophage T7 virion structure at the initiation of infection. Virology 340:307-17 (2005) doi:10.1016/j.virol.2005.06.039
- Dauden MI et al. Large terminase conformational change induced by connector binding in bacteriophage T7. J Biol Chem 288:16998-17007 (2013) doi:10.1074/jbc.M112.448951
- PubMed ids linked to this entry: 12626685, 16054667, 20962334, 21129200, 22207623, 22645347, 23434847, 23632014, 25313071, 25517898, 26144253, 26929357, 27193680, 28893988, 31431626, 36851741, 32249784, 32266588, 34417311, 34504014
